Mesenchymal Cells in the Lung: From Lung Development to Chronic Obstructive Pulmonary Disease
Roles of Mesenchymal Cells in the Lung: From Lung Development to Chronic Obstructive Pulmonary Disease. Amel Nasri, et al. Cells. 2021 Dec;10(12):3467. PMC8700565, F3

Representative schema of epithelium-mesenchyme interactions during lung budding. Many factors are secreted and exchanged between the lung epithelium (blue arrows) and mesenchyme (red arrows). For instance, fibroblast growth factor 10 (FGF10) is locally expressed by distal submesothelial mesenchymal cells and interacts with its receptor expressed in the distal epithelium. Sonic hedgehog (SHH) is expressed by epithelial cells, and downregulates FGF10 expression through its receptor Patched 1, but also activates FGF10 through the Wnt pathway.

Automatic matches of the figure's words to Homo sapiens gene names (unchecked): SHH, FGFR2, FGF10
